Class: G protein-coupled receptor

Ligands:
- Endogenous: N-arachidonoylglycine (agonist; human; PMID 16844083)
- Endogenous: N-arachidonoylglycine (agonist, full agonist; pEC50 7.3-7.7; human; PMID 21595653)
- Approved drug: Δ9-tetrahydrocannabinol (agonist, full agonist; pEC50 6.0; human; PMID 21595653, 22014123)
- Approved drug: cannabidiol (agonist, partial agonist; pEC50 4.3; human; PMID 21595653)
- AM251 (agonist, partial agonist; pEC50 4.0; human; PMID 21595653)
- O-1602 (agonist; pEC50 7.2; human; PMID 21595653)
- PSB-KD107 (agonist, selective; pEC50 6.2; human)
- PSB-KK1415 (agonist; pEC50 7.7; human; PMID 38885438)
- PSB-KK1445 (agonist, selective; pEC50 7.3; human; PMID 38885438)
- abnormal cannabidiol (agonist; pEC50 6.1; human; PMID 21595653)
- anandamide (agonist, full agonist; pEC50 5.4; human; PMID 21595653)
- arachidonylcyclopropylamide (agonist; pEC50 4.9; human; PMID 21595653)
- PSB-CB-27 (antagonist, selective; pIC50 6.2; human; PMID 29902723)
- PSB-CB5 (antagonist; pIC50 6.6; human; PMID 29902723)
- compound 22 [PMID: 29902723] (antagonist, selective; pIC50 5.9; human; PMID 29902723)

Target: GPR18
Family: GPR18, GPR55 and GPR119
Genes: human GPR18; mouse Gpr18; rat Gpr18